pyrimidine deoxyribonucleotides de novo biosynthesis I

10 reactions in ModelSEED biochemistry, ordered through shared intermediates.

1. CTP phosphohydrolase (rxn00408): H2O + CTP => Phosphate + H+ + CDP. EC 3.6.1.15, 3.6.1.5; dG'0 -6.7 +/- 1.5 kcal/mol (dGPredictor)
2. ATP:dCDP phosphotransferase (rxn01673): ATP + dCDP <=> ADP + dCTP. EC 2.7.4.6; dG'0 -0.3 +/- 1.5 kcal/mol (dGPredictor)
3. ATP:dUDP phosphotransferase (rxn01678): ATP + dUDP <=> ADP + dUTP. EC 2.7.4.6; dG'0 -0.3 +/- 1.5 kcal/mol (dGPredictor)
4. dUTP nucleotidohydrolase (rxn01519): H2O + dUTP => PPi + H+ + dUMP. EC 3.6.1.19, 3.6.1.23; dG'0 -9.5 +/- 1.6 kcal/mol (dGPredictor)
5. 5,10-Methylenetetrahydrofolate:dUMP C-methyltransferase (rxn01520): 5-10-Methylenetetrahydrofolate + dUMP => dTMP + Dihydrofolate. EC 2.1.1.45
6. ATP:dTMP phosphotransferase (rxn01513): ATP + dTMP <=> ADP + dTDP. EC 2.7.4.12, 2.7.4.13, 2.7.4.9; dG'0 -0.2 +/- 0.0 kcal/mol (openTECR)
7. ATP:dTDP phosphotransferase (rxn01512): ATP + dTDP <=> ADP + TTP. EC 2.7.4.6; dG'0 -0.3 +/- 1.5 kcal/mol (dGPredictor)
8. CDPREDUCT-RXN.c (rxn19277): H2O + dCDP + Ox-Thioredoxin <=> CDP + Red-Thioredoxin. EC 1.17.4.1
9. UDPREDUCT-RXN.c (rxn27415): H2O + dUDP + Ox-Thioredoxin <=> UDP + Red-Thioredoxin. EC 1.17.4.1
10. unnamed reaction (rxn47426): dUMP + METHYLENE-THF-GLU-N <=> dTMP + DIHYDROFOLATE-GLU-N. EC 2.1.1.45

Classes: Pyrimidine Deoxyribonucleotide De Novo Biosynthesis; Pyrimidine Nucleotide De Novo Biosynthesis; 2'-Deoxyribonucleotide Biosynthesis; Pyrimidine Nucleotide Biosynthesis; Nucleoside and Nucleotide Biosynthesis; Metabolic Clusters

Contained in: superpathway of pyrimidine deoxyribonucleotides de novo biosynthesis (E. coli); superpathway of pyrimidine deoxyribonucleotides de novo biosynthesis